Reaction catalysed:
- (+)-(E)-beta-caryophyllene + H2O = (+)-caryolan-1-ol
Rhea reactions: (+)-(E)-beta-caryophyllene + H2O = (+)-caryolan-1-ol (RHEA:31795)
Cofactors recorded on its proteins: Mg(2+) (1), Mn(2+) (1)
Pathways recorded on its proteins:
- Secondary metabolite biosynthesis; terpenoid biosynthesis (1)

Swiss-Prot proteins (1 in 1 organisms):
- Streptomyces griseus subsp. griseus (strain JCM 4626 / CBS 651.72 / NBRC 13350 / KCC S-0626 / ISP 5235): gcoA (B1W019)

This is EC 4.2.1.138, (+)-caryolan-1-ol synthase.
Class: Lyases (EC 4.-.-.-) > Carbon-oxygen lyases (EC 4.2.-.-) > Hydro-lyases (EC 4.2.1.-)
Comments:
- A multifunctional enzyme which also forms (+)-beta-caryophyllene from farnesyl diphosphate (EC 4.2.3.89).
- Formerly EC 3.7.1.15.
